Syncrip: innate immunity interactions
Curated in InnateDB. Organism: Mus musculus.

Eed physically associates with Syncrip (physical association). coimmunoprecipitation, stem cell, embryo, PMID 24457600